Compound: 3-Methylthiopropanamine
KEGG compound C03354
Also called: 3-Methylthiopropylamine; 3-(Methylsulfanyl)propanamine

[Properties]
  Formula: C4H11NS
  Exact mass: 105.0612
  Mol weight: 105.20

[Reactions]
  L-Methionine <=> 3-Methylthiopropanamine + CO2 (R00656, EC 4.1.1.57)

[Cross-references]
  CAS: 4104-45-4
  PubChem: 6194
  NIKKAJI: J146.566J
